RHEA:33863: menaquinone-7 + succinate = menaquinol-7 + fumarate

Participants:
- menaquinone-7: CHEBI:44245; formula C46H64O2, charge 0; SMILES CC(C)=CCC/C(C)=C/CC/C(C)=C/CC/C(C)=C/CC/C(C)=C/CC/C(C)=C/CC/C(C)=C/CC1=C(C)C(=O)c2ccccc2C1=O
- succinate [succinate(2−)]: CHEBI:30031; formula C4H4O4, charge -2; SMILES O=C([O-])CCC(=O)[O-]
- menaquinol-7: CHEBI:64834; formula C46H66O2, charge 0; SMILES CC(C)=CCC/C(C)=C/CC/C(C)=C/CC/C(C)=C/CC/C(C)=C/CC/C(C)=C/CC/C(C)=C/Cc1c(C)c(O)c2ccccc2c1O
- fumarate [fumarate(2−)]: CHEBI:29806; formula C4H2O4, charge -2; SMILES O=C([O-])/C=C/C(=O)[O-]
Reaction SMILES (left to right): CC(C)=CCC/C(C)=C/CC/C(C)=C/CC/C(C)=C/CC/C(C)=C/CC/C(C)=C/CC/C(C)=C/C/C1=C(\C)C(=O)C2=C(C=CC=C2)C1=O.O=C([O-])CCC(=O)[O-]>>CC(C)=CCC/C(C)=C/CC/C(C)=C/CC/C(C)=C/CC/C(C)=C/CC/C(C)=C/CC/C(C)=C/CC1=C(O)C2=CC=CC=C2C(O)=C1C.O=C([O-])/C=C/C(=O)[O-]
Status: approved, chemically balanced.
Gene Ontology function: GO:0008177 succinate dehydrogenase (quinone) activity
Specific form of: a menaquinone + succinate = a menaquinol + fumarate (RHEA:27834)

Literature: PMID:11583838, PMID:7022156
